# APOBEC3Z2 (gene APOBEC3Z2, UniProt B7T154, BMDBP02311)

Organism: Bos taurus
Type: enzyme
General function: Involved in hydrolase activity, acting on carbon-nitrog

## Associated metabolites
Zinc